GJC1
Organism: Homo sapiens
Protein name: Gap junction gamma-1 protein

Receptors in cell-cell communication lists:
1. GJC1 (Gap junction gamma-1 protein): listed by CellChatDB v2, CellPhoneDB v5, NeuronChatDB; GAP signalling; cell-cell contact; Adhesion by GAP junction; gap-gap; Gap junction protein; PMID 32532966, 15094344
2. GJA1 (Gap junction alpha-1 protein): listed by CellChatDB v2, CellPhoneDB v5; GAP signalling; cell-cell contact; Adhesion by GAP junction; gap-gap; PMID 32532966, 15094344
3. GJA5 (Gap junction alpha-5 protein): listed by CellChatDB v2, CellPhoneDB v5; GAP signalling; cell-cell contact; Adhesion by GAP junction; gap-gap; PMID 32532966, 15094344